Transport, Lysosomal in an unnamed organism
Subsystem of Thomas2014 - The effect of aspirin resistance on platelet metabolism (constraint-based modelling) (BioModels MODEL1401290000), a genome-scale metabolic model of an unnamed organism. It holds 4 reactions.

reaction | equation | compartment | EC | gene rule | PMID
10FTHF7GLUtl: 7-glutamyl-10FTHF transport, lysosomal | 10-formyltetrahydrofolate-[Glu](7) cytosol [cytosol] => 10-formyltetrahydrofolate-[Glu](7) lysosome [lysosome] | several | - | - | -
10FTHFtl: 10-Formyltetrahydrofolate lysosomal transport via diffusion | 10-Formyltetrahydrofolate cytosol [cytosol] <=> 10-Formyltetrahydrofolate lysosome [lysosome] | several | - | - | -
GLUt7l: Glutamate transport, lysosomal | L-Glutamate lysosome [lysosome] => L-Glutamate cytosol [cytosol] | several | - | - | -
H2Otly: H2O transport, lysosomal | H2O cytosol [cytosol] <=> H2O lysosome [lysosome] | several | - | - | -